# NAB2 (NGFI-A binding protein 2)

Organism: Homo sapiens
Source: OmniPath curated transcription factor targets

Targets, with the resources that list them (2):
- RBL2 (RB transcriptional corepressor like 2): CollecTRI, TRRUST; PMID 22431919
- BCAR1 (BCAR1 scaffold protein, Cas family member): CollecTRI, SIGNOR, TRRUST; PMID 22431919
